Organism: Bos taurus
Source: CORUM 5.0

Subunits:
- CSNK2A1
- CSNK2A2
- CSNK2B

Complex: Casein kinase II (beta-dimer, alpha, alpha')